Organism: Homo sapiens

Complexes listed under this subunit:
1. [this subunit] x2 [PDB; PDB:6kd5]

Subunit: TMPRSS13